Ganglioside GD1c

SwissLipids class SLM:000501204.
Synonyms: alpha-N-acetylneuraminosyl-(2->8)-alpha-N-acetylneuraminosyl-(2->3)-beta-D-galactosyl-(1->3)-N-acetyl-beta-D-galactosaminyl-(1->4)-beta-D-galactosyl-(1->4)-beta-D-glucosyl-(1<->1')-N-ceramide
Parent class: Ganglioside
Formula: C52H82N4O39R2
SMILES: O[C@H]1[C@H]([C@H](O[C@H]([C@@H]1O)O[C@@H]2[C@H](O[C@@H](OC[C@@H]([C@@H](*)O)NC(=O)*)[C@@H]([C@H]2O)O)CO)CO)O[C@H]3[C@@H]([C@H]([C@@H](O)[C@H](O3)CO)O[C@H]4[C@@H]([C@@H](O[C@]5(O[C@]([C@@H]([C@H](C5)O)NC(C)=O)([C@@H]([C@H](O[C@]6(O[C@]([C@@H]([C@H](C6)O)NC(C)=O)([C@@H]([C@@H](CO)O)O)[H])C(=O)[O-])CO)O)[H])C([O-])=O)[C@H]([C@H](O4)CO)O)O)NC(C)=O
ChEBI: CHEBI:90856
Subclasses: Ganglioside GD1c (d18:1(4E)); Ganglioside GD1c(d18:0); Ganglioside GD1c(t18:0); Ganglioside GD1c(d20:0); Ganglioside GD1c(d20:1(4E))
PMIDs: 11980897